MNXR185317: reaction in the MetaNetX namespace

Reaction: Short-Heparan-Fragments = GlcA-n-3-O-sulfoGlcNS + H2O
Not balanced or not checked.

The same reaction in each source database:
- ModelSEED rxn43701: H2O + GlcA-n-3-O-sulfoGlcNS = Short-Heparan-Fragments
